superpathway of inositol phosphate compounds (part 2 of 2)
Source: HumanCyc, through Pathway Commons. Organism: Homo sapiens.
The pairs below are inferred automatically from reactions and complexes. Any citations are for those, not for the pair itself.

Relations between its molecules:
- PLCB2 catalyses a step that precedes the step catalysed by INPP5A [PMID 1333955, 1374290, 1376928, 1599430, 1644792, 1705565 and 32 more]; INPP5B, INPP5J, OCRL [PMID 1333955, 1374290, 1376928, 1599430, 1644792, 1705565 and 31 more]; INPP5K [PMID 1644792, 10753883]; INPPL1 [PMID 1644792]; IPMK [PMID 1644792, 12223481]; ITPKA [PMID 1333955, 1374290, 1376928, 1599430, 1644792, 1705565 and 26 more]; ITPKB [PMID 1333955, 1374290, 1376928, 1599430, 1644792, 1705565 and 27 more]; ITPKC [PMID 1333955, 1374290, 1376928, 1599430, 1644792, 1705565 and 26 more]; SYNJ1 [PMID 1333955, 1374290, 1376928, 1599430, 1644792, 1705565 and 32 more]; SYNJ2 [PMID 1644792, 9388224].
- PLCB3 catalyses a step that precedes the step catalysed by INPP5A [PMID 1333955, 1374290, 1376928, 1599430, 1644792, 1705565 and 56 more]; INPP5B [PMID 1333955, 1374290, 1376928, 1599430, 1644792, 1705565 and 55 more]; INPP5J, OCRL [PMID 1333955, 1374290, 1376928, 1599430, 1644792, 1705565 and 31 more]; INPP5K [PMID 10753883]; INPPL1 [PMID 1644792, 2167438, 2906139, 7607669, 7612006, 7633416 and 27 more]; IPMK [PMID 12223481]; ITPKA [PMID 1333955, 1374290, 1376928, 1599430, 1644792, 1654894 and 45 more]; ITPKB [PMID 1333955, 1374290, 1376928, 1599430, 1644792, 1705565 and 27 more]; ITPKC [PMID 1333955, 1374290, 1376928, 1599430, 1644792, 1654894 and 44 more]; SYNJ1 [PMID 1333955, 1374290, 1376928, 1599430, 1644792, 1705565 and 56 more]; SYNJ2 [PMID 9388224].
- Each of PLCB4, PLCG1 catalyses a step that precedes the step catalysed by INPP5A [PMID 1333955, 1644792, 1718960, 2167438, 2550068, 2841328 and 48 more]; INPP5B [PMID 1333955, 1644792, 1718960, 2167438, 2550068, 2841328 and 47 more]; INPP5J, OCRL [PMID 1333955, 1644792, 1718960, 2550068, 2841328, 7612269 and 23 more]; INPP5K [PMID 10753883]; INPPL1 [PMID 1644792, 2167438, 2906139, 7607669, 7612006, 7633416 and 27 more]; IPMK [PMID 12223481]; ITPKA [PMID 1333955, 1644792, 1654894, 2167438, 2550068, 2841328 and 37 more]; ITPKB [PMID 1333955, 1644792, 2550068, 2841328, 7612269, 7890667 and 19 more]; ITPKC [PMID 1333955, 1644792, 1654894, 2167438, 2550068, 2841328 and 36 more]; SYNJ1 [PMID 1333955, 1644792, 1718960, 2167438, 2550068, 2841328 and 48 more]; SYNJ2 [PMID 9388224].
- PLCD1 catalyses a step that precedes the step catalysed by INPP5A [PMID 1333955, 1644792, 1718960, 2167438, 2550068, 2841328 and 45 more]; INPP5B [PMID 1333955, 1644792, 1718960, 2167438, 2550068, 2841328 and 44 more]; INPP5J, OCRL [PMID 1333955, 1644792, 1718960, 2550068, 2841328, 7721860 and 20 more]; INPP5K [PMID 9588182, 10753883]; INPPL1 [PMID 1644792, 2167438, 2906139, 7607669, 7612006, 7633416 and 28 more]; IPMK [PMID 9588182, 12223481]; ITPKA [PMID 1333955, 1644792, 1654894, 2167438, 2550068, 2841328 and 34 more]; ITPKB [PMID 1333955, 1644792, 2550068, 2841328, 7890667, 8407970 and 16 more]; ITPKC [PMID 1333955, 1644792, 1654894, 2167438, 2550068, 2841328 and 33 more]; SYNJ1 [PMID 1333955, 1644792, 1718960, 2167438, 2550068, 2841328 and 45 more]; SYNJ2 [PMID 9388224, 9588182].
- Each of PLCD3, PLCH1, PLCH2, PLCZ1 catalyses a step that precedes the step catalysed by INPP5A [PMID 1333955, 1644792, 1718960, 2167438, 2550068, 2841328 and 44 more]; INPP5B [PMID 1333955, 1644792, 1718960, 2167438, 2550068, 2841328 and 43 more]; INPP5J, OCRL [PMID 1333955, 1644792, 1718960, 2550068, 2841328, 7721860 and 19 more]; INPP5K [PMID 10753883]; INPPL1 [PMID 1644792, 2167438, 2906139, 7607669, 7612006, 7633416 and 27 more]; IPMK [PMID 12223481]; ITPKA [PMID 1333955, 1644792, 1654894, 2167438, 2550068, 2841328 and 33 more]; ITPKB [PMID 1333955, 1644792, 2550068, 2841328, 7890667, 8407970 and 15 more]; ITPKC [PMID 1333955, 1644792, 1654894, 2167438, 2550068, 2841328 and 32 more]; SYNJ1 [PMID 1333955, 1644792, 1718960, 2167438, 2550068, 2841328 and 44 more]; SYNJ2 [PMID 9388224].
- PLCD4 catalyses a step that precedes the step catalysed by INPP5A [PMID 1644792, 1718960, 2167438, 2906139, 7607669, 7612006 and 33 more]; INPP5B [PMID 1644792, 1718960, 2167438, 2906139, 7607669, 7612006 and 32 more]; INPP5J, OCRL [PMID 1718960, 7721860, 7761412, 8006039, 9430698, 10593988 and 3 more]; INPP5K [PMID 10753883]; INPPL1 [PMID 1644792, 2167438, 2906139, 7607669, 7612006, 7633416 and 27 more]; IPMK [PMID 12223481]; ITPKA [PMID 1644792, 1654894, 2167438, 2906139, 7607669, 7612006 and 22 more]; ITPKB [PMID 9374536, 11846419, 12747803, 15037625, 15140260]; ITPKC [PMID 1644792, 1654894, 2167438, 2906139, 7607669, 7612006 and 21 more]; SYNJ1 [PMID 1644792, 1718960, 2167438, 2906139, 7607669, 7612006 and 33 more]; SYNJ2 [PMID 9388224].
- PLCE1 catalyses a step that precedes the step catalysed by INPP5A [PMID 1333955, 1644792, 1718960, 2167438, 2550068, 2841328 and 44 more]; INPP5B [PMID 1333955, 1644792, 1718960, 2167438, 2550068, 2841328 and 43 more]; INPP5J, OCRL [PMID 1333955, 1644792, 1718960, 2550068, 2841328, 7721860 and 19 more]; INPP5K [PMID 10753883, 11022047]; INPPL1 [PMID 1644792, 2167438, 2906139, 7607669, 7612006, 7633416 and 27 more]; IPMK [PMID 11022047, 12223481]; ITPKA [PMID 1333955, 1644792, 1654894, 2167438, 2550068, 2841328 and 33 more]; ITPKB [PMID 1333955, 1644792, 2550068, 2841328, 7890667, 8407970 and 15 more]; ITPKC [PMID 1333955, 1644792, 1654894, 2167438, 2550068, 2841328 and 32 more]; SYNJ1 [PMID 1333955, 1644792, 1718960, 2167438, 2550068, 2841328 and 44 more]; SYNJ2 [PMID 9388224, 11022047].
- PLCG2 catalyses a step that precedes the step catalysed by INPP5A [PMID 1333955, 1374290, 1376928, 1599430, 1644792, 1705565 and 57 more]; INPP5B [PMID 1333955, 1374290, 1376928, 1599430, 1644792, 1705565 and 56 more]; INPP5J [PMID 1333955, 1374290, 1374684, 1376928, 1381348, 1599430 and 162 more]; INPP5K [PMID 1374684, 1381348, 2466336, 2833705, 7543144, 7624799 and 127 more]; INPPL1 [PMID 1374684, 1381348, 1644792, 2167438, 2466336, 2833705 and 158 more]; IPMK [PMID 12181444, 12223481, 12359094]; ITPKA [PMID 1333955, 1374290, 1376928, 1599430, 1644792, 1654894 and 46 more]; ITPKB [PMID 1333955, 1374290, 1376928, 1599430, 1644792, 1705565 and 28 more]; ITPKC [PMID 1333955, 1374290, 1376928, 1599430, 1644792, 1654894 and 45 more]; OCRL [PMID 1333955, 1374290, 1376928, 1599430, 1644792, 1705565 and 32 more]; SYNJ1 [PMID 1333955, 1374290, 1376928, 1599430, 1644792, 1705565 and 57 more]; SYNJ2 [PMID 9388224, 12181444, 12359094].
- PPIP5K1 catalyses a step that precedes the step catalysed by IP6K1, IP6K3 [PMID 11502751, 17412958, 17690096, 17702752, 18981179, 22119861]; IP6K2, PPIP5K2 [PMID 18981179].
- PPIP5K2 catalyses a step that precedes the step catalysed by IP6K1, IP6K3 [PMID 11502751, 17412958, 17690096, 17702752, 18981179, 22119861]; IP6K2, PPIP5K1 [PMID 18981179].
- PTEN catalyses a step that precedes the step catalysed by INPP5A [PMID 1718960, 7721860, 7761412, 8006039, 8383126, 9430698 and 4 more]; INPP5B [PMID 1718960, 7721860, 7761412, 8006039, 9430698, 9593664 and 3 more]; INPP5J [PMID 1718960, 7721860, 7761412, 8006039, 8681945, 9428629 and 14 more]; INPP5K [PMID 8681945, 9428629, 9593664, 9811831, 10224048, 10555148 and 7 more]; INPPL1 [PMID 1652056, 7556092, 7982920, 8052307, 8643691, 9029085 and 34 more]; OCRL [PMID 1718960, 7721860, 7761412, 8006039, 8681945, 9430698 and 11 more]; PI4K2A [PMID 9593664, 11279162]; PI4K2B [PMID 9593664, 12324459]; PI4KA, PI4KB [PMID 9148941, 9593664]; PIP4K2B, PIP5KL1, PLCD4 [PMID 9593664]; PIP4P1, PIP4P2 [PMID 9593664, 16365287]; PIP5K1A [PMID 2170402, 8681945, 9211928, 9593664, 9811831, 10555148 and 14 more]; PIP5K1B, PIP5K1C [PMID 8681945, 9211928, 9535851, 9593664, 9811831, 10555148 and 14 more]; PLCB1, PLCB2, PLCB3 [PMID 1333955, 1374290, 1376928, 1599430, 1644792, 1705565 and 29 more]; PLCB4, PLCG1 [PMID 1333955, 1644792, 2550068, 2841328, 7612269, 7890667 and 21 more]; PLCD1 [PMID 1333955, 1644792, 2550068, 2841328, 7890667, 8407970 and 18 more]; PLCD3, PLCE1, PLCH1, PLCH2, PLCZ1 [PMID 1333955, 1644792, 2550068, 2841328, 7890667, 8407970 and 17 more]; PLCG2 [PMID 1333955, 1374290, 1376928, 1599430, 1644792, 1705565 and 30 more]; SYNJ1 [PMID 1718960, 7721860, 7761412, 8006039, 8552192, 8681945 and 15 more]; SYNJ2 [PMID 8681945, 9388224, 9428629, 9593664, 9811831, 10224048 and 8 more].
- SACM1L catalyses a step that precedes the step catalysed by MTMR14 [PMID 14527956, 17008356]; MTMR3 [PMID 11676921, 14527956]; PI4K2A, PI4K2B [PMID 9405935, 10101268, 10559940, 11279162, 11923287, 12324459 and 1 more]; PI4KA, PI4KB [PMID 9148941, 9405935, 10101268, 10559940, 11279162, 11923287 and 2 more]; PIK3C3, PIK3R4 [PMID 7628435, 8999962, 10766823, 10805725, 14527956, 15602573 and 6 more]; PIK3CG [PMID 14527956]; PIP4K2A [PMID 2538472, 9367159, 14527956]; PTEN [PMID 9593664, 14527956].
- SYNJ1 catalyses a step that precedes the step catalysed by ITPK1 [PMID 1718960, 7721860, 7761412, 8552192, 8662638, 8723348 and 9 more]; PIK3C2A, PIK3C2B, PIK3R5 [PMID 7624799, 7713498, 7721860, 7761412, 8246984, 8552192 and 25 more]; PIK3C2G [PMID 7624799, 7713498, 7721860, 7761412, 8246984, 8552192 and 26 more]; PIK3R6 [PMID 7624799, 8552192, 9113989, 9286278, 9428629, 9514948 and 17 more].
- SYNJ2 catalyses a step that precedes the step catalysed by ITPK1 [PMID 9388224, 11042108]; PIK3C2A, PIK3C2B, PIK3R5 [PMID 7624799, 7713498, 7721860, 7761412, 8246984, 9113989 and 25 more]; PIK3C2G [PMID 7624799, 7713498, 7721860, 7761412, 8246984, 9113989 and 26 more]; PIK3R6 [PMID 7624799, 9113989, 9286278, 9388224, 9428629, 9514948 and 17 more].
- 1D-myo-inositol 3-diphosphate 1,2,4,5,6-pentakisphosphate is consumed under control of IP6K1, IP6K2, IP6K3 [PMID 18981179]; PPIP5K1, PPIP5K2.
- a 1-phosphatidyl-1D-myo-inositol is consumed under control of PI4K2A [PMID 11279162]; PI4K2B [PMID 12324459]; PI4KA, PI4KB [PMID 9148941]; PIK3C3, PIK3R4 [PMID 7628435]; PIK3CG.
- myo-inositol 1,3,4,5,6-pentakisphosphate is consumed under control of IP6K1, IP6K2 [PMID 10827188]; IP6K3 [PMID 11502751]; IPMK [PMID 11226235]; IPPK [PMID 12084730]; ITPK1, PPIP5K1, PPIP5K2; MINPP1 [PMID 7832765].
- 1-phosphatidyl-1D-myo-inositol 5-phosphate is consumed under control of PIP4K2A [PMID 2538472, 9367159]; PIP4K2C.
- 1-phosphatidyl-1D-myo-inositol 3,5-bisphosphate is consumed under control of FIG4 [PMID 17556371]; MTMR14 [PMID 17008356]; MTMR3 [PMID 11676921]; SACM1L [PMID 14527956].
- myo-inositol is consumed under control of CDIPT [PMID 2425833, 8110188, 9407135].
- 1-phosphatidyl-1D-myo-inositol 3-phosphate is consumed under control of PIKFYVE [PMID 17956977].
- 1-phosphatidyl-1D-myo-inositol 4-phosphate is consumed under control of PIK3C2A [PMID 7624799, 9113989, 9286278, 9337861, 9514948, 9516481 and 11 more]; PIK3C2B, PIK3R5, PIK3R6 [PMID 7624799, 9113989, 9286278, 9514948, 9516481, 9830063 and 8 more]; PIK3C2G [PMID 7624799, 9113989, 9247130, 9286278, 9514948, 9516481 and 10 more]; PIP4K2B, PIP5KL1; PIP5K1A [PMID 2170402, 9211928, 12422219, 15459103, 15464023, 16707488 and 9 more]; PIP5K1B, PIP5K1C [PMID 9211928, 9535851, 12422219, 15459103, 15464023, 16707488 and 9 more].
- CDP-diacylglycerol is consumed under control of CDIPT [PMID 8110188, 9407135].
- 1-phosphatidyl-1D-myo-inositol 4,5-bisphosphate is consumed under control of PIK3CA [PMID 2174051, 7624799, 7713498, 8246984, 9113989, 10508235 and 13 more]; PIK3CB [PMID 2174051, 7624799, 7713498, 8246984, 9113989, 10508235 and 14 more]; PIK3CD [PMID 2174051, 7624799, 7713498, 8246984, 9113989, 10508235 and 12 more]; PIK3CG [PMID 2174051, 7624799, 7713498, 8246984, 9113989, 12507995 and 2 more]; PIK3R1 [PMID 2174051, 7624799, 7713498, 8246984, 9113989, 12507995 and 3 more]; PIK3R2, PIK3R5 [PMID 2174051, 7624799, 7713498, 8246984, 9113989, 12507995 and 1 more]; PIK3R3 [PMID 2174051, 7624799, 7713498, 8246984, 9113989, 11752399 and 3 more]; PIK3R6 [PMID 7624799, 16476736]; PIP4P1, PIP4P2 [PMID 16365287]; PLCB1 [PMID 11672421, 11752597, 15219998, 15343367, 17376402]; PLCB2 [PMID 1644792, 11672421, 11752597, 15219998, 15343367, 17376402]; PLCB3, PLCB4 [PMID 1644792, 2167438, 7607669, 7612006, 7633416, 7789993 and 21 more]; PLCD1 [PMID 1644792, 2167438, 7607669, 7612006, 7633416, 7789993 and 17 more]; PLCD3, PLCD4, PLCE1, PLCH1, PLCH2, PLCZ1 [PMID 1644792, 2167438, 7607669, 7612006, 7633416, 7789993 and 16 more]; PLCG1 [PMID 1644792, 2167438, 7486687, 7607669, 7612006, 7633416 and 27 more]; PLCG2 [PMID 1644792, 2167438, 7607669, 7612006, 7633416, 7789993 and 26 more].
- 1D-myo-inositol 1,4,5-trisphosphate(6-) is consumed under control of IPMK [PMID 2906139, 12027805, 12223481, 16293229]; ITPKA [PMID 1654894, 2906139, 9374536, 11085927, 12747803]; ITPKB [PMID 9374536, 11846419, 12747803]; ITPKC [PMID 1654894, 2906139, 11085927, 12747803].
- 1D-myo-inositol 3,4,5,6-tetrakisphosphate(8-) is consumed under control of ITPK1 [PMID 8662638, 11042108, 17616525, 18272466].
- Each of 1D-myo-inositol 1,4,5,6-tetrakisphosphate(8-), myo-inositol 1,3,4,6-tetrakisphosphate(8-) is consumed under control of IPMK [PMID 2906139, 12027805, 12223481, 16293229].
- 1D-myo-inositol 1,3,4,5-tetrakisphosphate(8-) is consumed under control of INPP5A [PMID 2906139, 7721860, 8006039, 8013665, 8383126, 8530088 and 6 more]; INPP5B, INPP5D, INPPL1 [PMID 1718960, 2906139, 7721860, 7761412, 8006039, 8013665 and 13 more]; INPP5J, OCRL [PMID 1718960, 7721860, 7761412, 8723348, 8769125, 9430698 and 5 more]; INPP5K [PMID 10753883]; MINPP1 [PMID 9923613, 10087200]; PTEN [PMID 9593664, 10866302]; SYNJ1 [PMID 1718960, 2906139, 7721860, 7761412, 8006039, 8013665 and 14 more]; SYNJ2 [PMID 9388224].
- myo-inositol hexakisphosphate(12-) is consumed under control of IP6K1 [PMID 10574768, 10827188, 11502751, 17412958, 18355727, 18981179]; IP6K2 [PMID 10574768, 10827188, 11502751, 17412958, 18355727]; IP6K3 [PMID 11502751, 17412958, 18355727, 18981179]; PPIP5K1, PPIP5K2 [PMID 17412958, 17690096, 17702752, 18981179, 22119861].
- 1D-myo-inositol 1,3,4-trisphosphate(6-) is consumed under control of ITPK1 [PMID 8662638, 11042108, 18272466].
- 5-diphospho-1D-myo-inositol pentakisphosphate(13-) is consumed under control of PPIP5K1, PPIP5K2 [PMID 17412958, 17690096, 17702752, 18981179].
- 1-diphospho-1D-myo-inositol 2,3,4,5,6-pentakisphosphate(13-) is consumed under control of IP6K1, IP6K2, IP6K3 [PMID 11502751, 17412958, 18981179]; PPIP5K1, PPIP5K2.
- 1D-myo-inositol 3-diphosphate 1,2,4,5,6-pentakisphosphate is used to produce 3,5-bis(diphospho)-1D-myo-inositol 1,2,4,6-tetrakisphosphate.
- a 1-phosphatidyl-1D-myo-inositol is used to produce 1-phosphatidyl-1D-myo-inositol 3-phosphate, 1-phosphatidyl-1D-myo-inositol 4-phosphate.
- myo-inositol 1,3,4,5,6-pentakisphosphate is used to produce 1D-myo-inositol 1,4,5,6-tetrakisphosphate(8-), 1D-myo-inositol 3,4,5,6-tetrakisphosphate(8-), myo-inositol hexakisphosphate(12-).
- 1-phosphatidyl-1D-myo-inositol 5-phosphate is used to produce 1-phosphatidyl-1D-myo-inositol 4,5-bisphosphate.
- 1-phosphatidyl-1D-myo-inositol 3,5-bisphosphate is used to produce 1-phosphatidyl-1D-myo-inositol 3-phosphate, 1-phosphatidyl-1D-myo-inositol 5-phosphate.
- myo-inositol is used to produce a 1-phosphatidyl-1D-myo-inositol; cytidine 5'-monophosphate(2-) [PMID 2425833, 9407135].
- 1-phosphatidyl-1D-myo-inositol 3-phosphate is used to produce 1-phosphatidyl-1D-myo-inositol 3,5-bisphosphate.
- 1-phosphatidyl-1D-myo-inositol 4-phosphate is used to produce 1-phosphatidyl-1D-myo-inositol 3,4-bisphosphate [PMID 7624799, 9113989, 9286278, 9514948, 9516481, 9830063 and 10 more]; 1-phosphatidyl-1D-myo-inositol 4,5-bisphosphate.
- CDP-diacylglycerol is used to produce a 1-phosphatidyl-1D-myo-inositol, cytidine 5'-monophosphate(2-).
- 1-phosphatidyl-1D-myo-inositol 4,5-bisphosphate is used to produce 1,2-diacyl-sn-glycerol, 1-phosphatidyl-1D-myo-inositol 5-phosphate; 1-phosphatidyl-1D-myo-inositol 3,4,5-trisphosphate [PMID 10508235, 11406365, 12461567, 13678960, 15653324, 15734146 and 11 more]; 1D-myo-inositol 1,4,5-trisphosphate(6-) [PMID 1644792, 2167438, 7607669, 7612006, 7633416, 7789993 and 17 more].
- 1D-myo-inositol 1,4,5-trisphosphate(6-) is used to produce 1D-myo-inositol 1,3,4,5-tetrakisphosphate(8-) [PMID 1654894, 2906139, 11085927, 12027805, 12223481, 12747803 and 1 more].
- Each of 1D-myo-inositol 3,4,5,6-tetrakisphosphate(8-), 1D-myo-inositol 1,4,5,6-tetrakisphosphate(8-), myo-inositol 1,3,4,6-tetrakisphosphate(8-) is used to produce myo-inositol 1,3,4,5,6-pentakisphosphate.
- 1D-myo-inositol 1,3,4,5-tetrakisphosphate(8-) is used to produce 1D-myo-inositol 1,4,5-trisphosphate(6-) [PMID 9593664, 9923613, 10087200, 10866302]; 1D-myo-inositol 1,3,4-trisphosphate(6-) [PMID 1718960, 2906139, 7721860, 7761412, 8006039, 8013665 and 13 more].
- myo-inositol hexakisphosphate(12-) is used to produce 1D-myo-inositol 3-diphosphate 1,2,4,5,6-pentakisphosphate; 5-diphospho-1D-myo-inositol pentakisphosphate(13-) [PMID 11502751, 17412958, 18355727, 18981179]; 1-diphospho-1D-myo-inositol 2,3,4,5,6-pentakisphosphate(13-) [PMID 17412958, 17690096, 17702752, 18981179, 22119861].
- 1D-myo-inositol 1,3,4-trisphosphate(6-) is used to produce myo-inositol 1,3,4,6-tetrakisphosphate(8-) [PMID 2906139, 8662638, 11042108, 18272466].
- 5-diphospho-1D-myo-inositol pentakisphosphate(13-) is used to produce 1,5-bis(diphospho)-1D-myo-inositol 2,3,4,6-tetrakisphosphate(14-), 3,5-bis(diphospho)-1D-myo-inositol 1,2,4,6-tetrakisphosphate.
- 1-diphospho-1D-myo-inositol 2,3,4,5,6-pentakisphosphate(13-) is used to produce 1,5-bis(diphospho)-1D-myo-inositol 2,3,4,6-tetrakisphosphate(14-).
- CDIPT controls production of a 1-phosphatidyl-1D-myo-inositol [PMID 8110188, 9407135]; cytidine 5'-monophosphate(2-) [PMID 2425833, 8110188, 9407135].
- FIG4 controls production of 1-phosphatidyl-1D-myo-inositol 3-phosphate [PMID 17556371].
- INPP5A controls production of 1D-myo-inositol 1,3,4-trisphosphate(6-) [PMID 2906139, 7721860, 8006039, 8013665, 8383126, 8530088 and 6 more].
- Each of INPP5B, INPP5D, INPPL1 controls production of 1D-myo-inositol 1,3,4-trisphosphate(6-) [PMID 1718960, 2906139, 7721860, 7761412, 8006039, 8013665 and 13 more].
- Each of INPP5J, OCRL controls production of 1D-myo-inositol 1,3,4-trisphosphate(6-) [PMID 1718960, 7721860, 7761412, 8723348, 8769125, 9430698 and 5 more].
- INPP5K controls production of 1D-myo-inositol 1,3,4-trisphosphate(6-) [PMID 10753883].
- IP6K1 controls production of 1-diphospho-1D-myo-inositol 2,3,4,5,6-pentakisphosphate(13-), 1D-myo-inositol 3-diphosphate 1,2,4,5,6-pentakisphosphate; 5-diphospho-1D-myo-inositol pentakisphosphate(13-) [PMID 10574768, 10827188, 11502751, 17412958, 18355727, 18981179]; 1,5-bis(diphospho)-1D-myo-inositol 2,3,4,6-tetrakisphosphate(14-), 3,5-bis(diphospho)-1D-myo-inositol 1,2,4,6-tetrakisphosphate [PMID 18981179].
- IP6K2 controls production of 1-diphospho-1D-myo-inositol 2,3,4,5,6-pentakisphosphate(13-), 1D-myo-inositol 3-diphosphate 1,2,4,5,6-pentakisphosphate; 5-diphospho-1D-myo-inositol pentakisphosphate(13-) [PMID 10574768, 10827188, 11502751, 17412958, 18355727]; 1,5-bis(diphospho)-1D-myo-inositol 2,3,4,6-tetrakisphosphate(14-), 3,5-bis(diphospho)-1D-myo-inositol 1,2,4,6-tetrakisphosphate [PMID 18981179].
- IP6K3 controls production of 1-diphospho-1D-myo-inositol 2,3,4,5,6-pentakisphosphate(13-), 1D-myo-inositol 3-diphosphate 1,2,4,5,6-pentakisphosphate; 5-diphospho-1D-myo-inositol pentakisphosphate(13-) [PMID 11502751, 17412958, 18355727, 18981179]; 1,5-bis(diphospho)-1D-myo-inositol 2,3,4,6-tetrakisphosphate(14-), 3,5-bis(diphospho)-1D-myo-inositol 1,2,4,6-tetrakisphosphate [PMID 18981179].
- IPMK controls production of myo-inositol 1,3,4,5,6-pentakisphosphate [PMID 12223481, 16293229]; 1D-myo-inositol 1,3,4,5-tetrakisphosphate(8-) [PMID 2906139, 12027805, 12223481, 16293229].
- IPPK controls production of myo-inositol hexakisphosphate(12-) [PMID 12084730, 17702752, 17705785].
- ITPK1 controls production of myo-inositol 1,3,4,5,6-pentakisphosphate [PMID 11042108]; 1D-myo-inositol 3,4,5,6-tetrakisphosphate(8-) [PMID 11909533]; myo-inositol 1,3,4,6-tetrakisphosphate(8-) [PMID 8662638, 11042108, 11909533, 18272466].
- ITPKA controls production of 1D-myo-inositol 1,3,4,5-tetrakisphosphate(8-) [PMID 1654894, 2906139, 9374536, 11085927, 12747803].
- ITPKB controls production of 1D-myo-inositol 1,3,4,5-tetrakisphosphate(8-) [PMID 9374536, 11846419, 12747803].
- ITPKC controls production of 1D-myo-inositol 1,3,4,5-tetrakisphosphate(8-) [PMID 1654894, 2906139, 11085927, 12747803].
- MINPP1 controls production of 1D-myo-inositol 1,4,5-trisphosphate(6-) [PMID 7832765, 9923613, 10087200]; 1D-myo-inositol 1,4,5,6-tetrakisphosphate(8-) [PMID 7832765].
- MTMR14 controls production of 1-phosphatidyl-1D-myo-inositol 5-phosphate [PMID 17008356].
- MTMR3 controls production of 1-phosphatidyl-1D-myo-inositol 5-phosphate [PMID 11676921].
- PI4K2A controls production of 1-phosphatidyl-1D-myo-inositol 4-phosphate [PMID 9405935, 10101268, 10559940, 11279162, 11923287, 12324459].
- Each of PI4K2B, PI4KA, PI4KB controls production of 1-phosphatidyl-1D-myo-inositol 4-phosphate [PMID 9148941, 9405935, 10101268, 10559940, 11279162, 11923287 and 1 more].
- PIK3C2A controls production of 1-phosphatidyl-1D-myo-inositol 3,4-bisphosphate [PMID 7624799, 9113989, 9286278, 9337861, 9514948, 9516481 and 11 more].
- PIK3C2B controls production of 1-phosphatidyl-1D-myo-inositol 3,4-bisphosphate [PMID 7624799, 9113989, 9286278, 9514948, 9516481, 9830063 and 8 more].
- PIK3C2G controls production of 1-phosphatidyl-1D-myo-inositol 3,4-bisphosphate [PMID 7624799, 9113989, 9247130, 9286278, 9514948, 9516481 and 10 more].
- Each of PIK3C3, PIK3R4 controls production of 1-phosphatidyl-1D-myo-inositol 3-phosphate [PMID 7628435].
- PIK3CA controls production of 1-phosphatidyl-1D-myo-inositol 3,4,5-trisphosphate [PMID 10508235, 10551845, 11406365, 12461567, 13678960, 15653324 and 7 more].
- PIK3CB controls production of 1-phosphatidyl-1D-myo-inositol 3,4,5-trisphosphate [PMID 8246984, 10508235, 10551845, 11406365, 11752399, 11916960 and 9 more].
- PIK3CD controls production of 1-phosphatidyl-1D-myo-inositol 3,4,5-trisphosphate [PMID 9113989, 10508235, 11406365, 12461567, 13678960, 15653324 and 6 more].
- PIK3CG controls production of 1-phosphatidyl-1D-myo-inositol 3,4,5-trisphosphate [PMID 7624799, 12507995, 16476736]; 1-phosphatidyl-1D-myo-inositol 3-phosphate.
- PIK3R1 controls production of 1-phosphatidyl-1D-myo-inositol 3,4,5-trisphosphate [PMID 10551845, 13678960, 19036708].
- PIK3R2 controls production of 1-phosphatidyl-1D-myo-inositol 3,4,5-trisphosphate [PMID 9113989].
- PIK3R3 controls production of 1-phosphatidyl-1D-myo-inositol 3,4,5-trisphosphate [PMID 8246984, 11752399, 11916960].
- PIK3R5 controls production of 1-phosphatidyl-1D-myo-inositol 3,4-bisphosphate [PMID 7624799, 9113989, 9286278, 9514948, 9516481, 9830063 and 8 more]; 1-phosphatidyl-1D-myo-inositol 3,4,5-trisphosphate [PMID 12507995].
- PIK3R6 controls production of 1-phosphatidyl-1D-myo-inositol 3,4-bisphosphate [PMID 7624799, 9113989, 9286278, 9514948, 9516481, 9830063 and 8 more]; 1-phosphatidyl-1D-myo-inositol 3,4,5-trisphosphate [PMID 7624799, 16476736].
- PIKFYVE controls production of 1-phosphatidyl-1D-myo-inositol 3,5-bisphosphate [PMID 17956977].
- PIP4K2A controls production of 1-phosphatidyl-1D-myo-inositol 4,5-bisphosphate [PMID 164238, 2538472, 7852364, 8841185, 8955136, 9367159].
- Each of PIP4K2B, PIP4K2C controls production of 1-phosphatidyl-1D-myo-inositol 4,5-bisphosphate [PMID 164238, 7852364, 8841185, 8955136].
- Each of PIP4P1, PIP4P2 controls production of 1-phosphatidyl-1D-myo-inositol 5-phosphate [PMID 16365287].
- PIP5K1A controls production of 1-phosphatidyl-1D-myo-inositol 4,5-bisphosphate [PMID 164238, 2170402, 7852364, 8841185, 8955136].
- Each of PIP5K1B, PIP5K1C controls production of 1-phosphatidyl-1D-myo-inositol 4,5-bisphosphate [PMID 164238, 7852364, 8841185, 8955136, 9535851].
- PIP5KL1 controls production of 1-phosphatidyl-1D-myo-inositol 4,5-bisphosphate.
- PLCB1 controls production of 1,2-diacyl-sn-glycerol [PMID 1333955, 1374290, 1376928, 1599430, 1644792, 1705565 and 20 more]; 1D-myo-inositol 1,4,5-trisphosphate(6-) [PMID 1333955, 1374290, 1376928, 1599430, 1644792, 1705565 and 25 more].
- PLCB2 controls production of 1,2-diacyl-sn-glycerol [PMID 1333955, 1374290, 1376928, 1599430, 1644792, 1705565 and 20 more]; 1D-myo-inositol 1,4,5-trisphosphate(6-) [PMID 1333955, 1374290, 1376928, 1599430, 1644792, 1705565 and 24 more].
- PLCB3 controls production of 1,2-diacyl-sn-glycerol [PMID 1333955, 1374290, 1376928, 1599430, 1644792, 1705565 and 20 more]; 1D-myo-inositol 1,4,5-trisphosphate(6-) [PMID 1333955, 1374290, 1376928, 1599430, 1644792, 1705565 and 40 more].
- Each of PLCB4, PLCG1 controls production of 1,2-diacyl-sn-glycerol [PMID 1333955, 1644792, 2550068, 2841328, 7890667, 8407970 and 12 more]; 1D-myo-inositol 1,4,5-trisphosphate(6-) [PMID 1333955, 1644792, 2167438, 2550068, 2841328, 7607669 and 32 more].
- PLCD1 controls production of 1,2-diacyl-sn-glycerol [PMID 1333955, 1644792, 2550068, 2841328, 7890667, 8407970 and 13 more]; 1D-myo-inositol 1,4,5-trisphosphate(6-) [PMID 1333955, 1644792, 2167438, 2550068, 2841328, 7607669 and 29 more].
- Each of PLCD3, PLCE1, PLCH1, PLCH2, PLCZ1 controls production of 1,2-diacyl-sn-glycerol [PMID 1333955, 1644792, 2550068, 2841328, 7890667, 8407970 and 12 more]; 1D-myo-inositol 1,4,5-trisphosphate(6-) [PMID 1333955, 1644792, 2167438, 2550068, 2841328, 7607669 and 28 more].
- PLCD4 controls production of 1,2-diacyl-sn-glycerol [PMID 15037625, 15140260]; 1D-myo-inositol 1,4,5-trisphosphate(6-) [PMID 1644792, 2167438, 7607669, 7612006, 7633416, 7789993 and 17 more].
- PLCG2 controls production of 1,2-diacyl-sn-glycerol [PMID 1333955, 1374290, 1376928, 1599430, 1644792, 1705565 and 21 more]; 1D-myo-inositol 1,4,5-trisphosphate(6-) [PMID 1333955, 1374290, 1376928, 1599430, 1644792, 1705565 and 41 more].
- Each of PPIP5K1, PPIP5K2 controls production of 1,5-bis(diphospho)-1D-myo-inositol 2,3,4,6-tetrakisphosphate(14-), 1D-myo-inositol 3-diphosphate 1,2,4,5,6-pentakisphosphate, 3,5-bis(diphospho)-1D-myo-inositol 1,2,4,6-tetrakisphosphate [PMID 18981179]; 5-diphospho-1D-myo-inositol pentakisphosphate(13-); 1-diphospho-1D-myo-inositol 2,3,4,5,6-pentakisphosphate(13-) [PMID 17412958, 17690096, 17702752, 18981179, 22119861].
- PTEN controls production of 1D-myo-inositol 1,4,5-trisphosphate(6-) [PMID 9593664, 10866302].
- SACM1L controls production of 1-phosphatidyl-1D-myo-inositol 3-phosphate [PMID 14527956].
- SYNJ1 controls production of 1D-myo-inositol 1,3,4-trisphosphate(6-) [PMID 1718960, 2906139, 7721860, 7761412, 8006039, 8013665 and 14 more].
- SYNJ2 controls production of 1D-myo-inositol 1,3,4-trisphosphate(6-) [PMID 9388224].
- myo-inositol reacts with CDP-diacylglycerol.
- Found in complexes with one another: PIK3CG, PIK3R5 [PMID 10358071, 14681455, 20379207, 24587488].
- Found in complexes with one another: PIK3CG, PIK3R6 [PMID 10358071, 14681455, 20379207, 24587488].
- Found in complexes with one another: PIK3C3, PIK3R4 [PMID 7628435, 14681455, 16467569, 16799551].
- Found in complexes with one another: PIK3CA, PIK3R1 [PMID 10372961, 10508235, 11114738, 13678960, 14681455, 15689573 and 7 more].
- Found in complexes with one another: PIK3CB, PIK3R3 [PMID 14681455, 20379207, 24587488, 26140278].
- Found in complexes with one another: PIK3CD, PIK3R2 [PMID 9113989, 10372961, 10508235, 14681455, 15996891, 16307172 and 4 more].